EC 1.14.20.14: hapalindole-type alkaloid chlorinase

Class: Oxidoreductases (EC 1.-.-.-) > Acting on paired donors, with incorporation or reduction of molecular oxygen. The oxygen incorporated need not be derived from O2 (EC 1.14.-.-) > With 2-oxoglutarate as one donor, and the other dehydrogenated (EC 1.14.20.-)
Reaction catalysed:
- hapalindole U + chloride + 2-oxoglutarate + O2 + H(+) = hapalindole G + succinate + CO2 + H2O
- 12-epi-fischerindole U + chloride + 2-oxoglutarate + O2 + H(+) = 12-epi-fischerindole G + succinate + CO2 + H2O
Rhea reactions: 12-epi-fischerindole U + chloride + 2-oxoglutarate + O2 + H(+) = 12-epi-fischerindole G + succinate + CO2 + H2O (RHEA:56764); hapalindole U + chloride + 2-oxoglutarate + O2 + H(+) = hapalindole G + succinate + CO2 + H2O (RHEA:57356)
Comments:
- The enzyme, characterized from hapalindole-type alkaloids-producing cyanobacteria, is a specialized iron(II)/2-oxoglutarate-dependent oxygenase that catalyzes the chlorination of its substrates in a reaction that requires oxygen, chloride ions, ferrous iron and 2-oxoglutarate.
